Curated chemical-gene interactions, Comparative Toxicogenomics Database
Organism: Mus musculus

Interactions in context:
- the compound inhibits the reaction [Lipopolysaccharides results in increased expression of NOS2 protein] (PMID 23731018)
- the compound inhibits the reaction [Lipopolysaccharides results in increased expression of TNF protein] (PMID 23731018)

Effects on cell and tissue processes:
- the compound inhibits the reaction [Lipopolysaccharides affects positive regulation of nitric oxide biosynthetic process], in Microglia, Cell Line (PMID 23731018)
- the compound inhibits the reaction [Lipopolysaccharides affects positive regulation of tumor necrosis factor production], in Microglia, Cell Line (PMID 23731018)

Compound: malvidin-3-glucoside (MeSH C458419)
